Possible Homo sapiens genes, matched automatically to the figure's text: MTHFD2, ATF4, MROS, SHMT2

Caption: Schematic illustration of the interaction between the PERK/ATF4 branch of endoplasmic reticulum stress response and mitochondrial one-carbon metabolism after ICH. ICH causes the accumulation of toxic byproducts in neurons, resulting in the accumulation of unfolded proteins and the subsequent initiation of the ERS. In response to these stresses, an adaptive response occurs through the PERK/ATF4 signaling pathway by increasing 1C metabolism to maintain cellular homeostasis. However, if the adaptive response is insufficient to alleviate ERS, ATF4 activates the CHOP apoptotic pathway. Furthermore, MTHFD2 may play a role in stabilizing GRP78 within the ER, forming a negative regulatory loop with the GRP78/PERK/ATF4 axis to maintain ER homeostasis. After ICH, interventions such as PERK blockade and exogenous NADPH supplementation may mitigate neuronal apoptosis
Paper: Interaction Between the PERK/ATF4 Branch of the Endoplasmic Reticulum Stress and Mitochondrial One-Carbon Metabolism Regulates Neuronal Survival After Intracerebral Hemorrhage. Yikui Liu, et al. Int J Biol Sci. 2024;20(11). PMC11379068, F8
Pathway figure: The interaction between the PERK/ATF4 branch of endoplasmic reticulum stress response and mitochondrial one-carbon metabolism after ICH
